ARPC4 (Homo sapiens): relations recorded in Comparative Toxicogenomics Database
Gene-to-gene relations here were derived automatically, often by joining two papers through a shared chemical. They need not mean that one gene acts on the other.

ARPC4 has its expression controlled by PPARA [PMID 19710929].
ARPC4 is affected by 2,4-dibromophenyl 2,4,6-tribromophenyl ether [PMID 31675489]; AM-251 [PMID 16500647]; Acetylglucosamine [PMID 18047607]; Bisphenol B [PMID 34186270]; Resveratrol [PMID 23557933]; Selenium [PMID 19244175]; Vitamin E [PMID 19244175]; aflatoxin B1 [PMID 28458013]; all-trans-retinoic acid [PMID 33167477]; amiodarone [PMID 19774075]; benzo[a]pyrene [PMID 20106945]; benzo[a]pyrene diol epoxide I [PMID 19150397]; bisphenol A [PMID 34186270, 35999755, 37567409]; cadmium atom [PMID 23369406]; cisplatin [PMID 25450742]; cobalt dichloride [PMID 19376846]; dimethyl sulfoxide [PMID 24834073]; diuron [PMID 35967413]; doxorubicin [PMID 29803840]; ethanol [PMID 29432896]; gallic acid [PMID 34408198]; nickel atom [PMID 24768652, 25583101]; nickel sulfate [PMID 18651567]; pirinixic acid [PMID 19710929]; valproic acid [PMID 23179753].